# Potassium-aggravated myotonia
KEGG disease H00744
Also called: Sodium channel myotonia
Category: Nervous system disease; Musculoskeletal disease

Potassium-aggravated myotonia (PAM), which is also known as sodium channel myotonia (SCM), is a group of pure myotonic disorders caused by mutations in the SCN4A gene. PAM includes three diseases with very similar phenotypes: myotonia fluctuans, myotonia permanens, and acetazolamide-sensitive myotonia. These disorders differ from the other nondystrophic myotonias in that: (1) the myotonia is exacerbated by potassium ingestion; (2) the myotonia does not worsen with cold exposure; and (3) there is no major weakness.

Genes
- SCN4A (sodium voltage-gated channel alpha subunit 4)

Parent group
- Non-dystrophic myotonia

Classification
- Human diseases in ICD-11 classification > 08 Diseases of the nervous system > Diseases of neuromuscular junction or muscle > Primary disorders of muscles > 8C71  Myotonic disorders

Cross-references
- ICD-11: 8C71.2
- MeSH: C538353
- OMIM: 608390

References
- Raja Rayan DL and Hanna MG. Skeletal muscle channelopathies: nondystrophic myotonias and periodic paralysis. Curr Opin Neurol 23:466-76 (2010) doi:10.1097/WCO.0b013e32833cc97e
- Platt D and Griggs R. Skeletal muscle channelopathies: new insights into the periodic paralyses and nondystrophic myotonias. Curr Opin Neurol 22:524-31 (2009) doi:10.1097/WCO.0b013e32832efa8f
- Heatwole CR and Moxley RT 3rd. The nondystrophic myotonias. Neurotherapeutics 4:238-51 (2007) doi:10.1016/j.nurt.2007.01.012
